Pyruvate Alanine Serine Interconversions

A scenario is the conversion of a defined substrate into a defined product. Each reaction list is pooled over the scenarios named above it and their alternative paths, so a single conversion may use only some of its reactions.

Scenarios: Aminoisobutanoate to Methylmalonate semialdehyde; L Alanine to Pyruvate (4 paths); Pyruvate to Serine; beta Alanine to Malonate semialdehyde
  L-Serine => NH3 + Pyruvate (EC 4.2.1.13, 4.3.1.17, 4.3.1.19)
  Pyruvate + L-Valine <=> L-Alanine + 3-Methyl-2-oxobutanoate (EC 2.6.1.66)
  L-Alanine + Glyoxalate <=> Pyruvate + Glycine (EC 2.6.1.44)
  H2O + NAD + L-Alanine <=> NADH + NH3 + Pyruvate + H+ (EC 1.4.1.1)
  L-Alanine + 3-Oxopropanoate <=> Pyruvate + beta-Alanine (EC 2.6.1.18)
  2-Oxoglutarate + D-Alanine <=> Pyruvate + D-Glutamate (EC 2.6.1.21)
  L-Alanine + 3-Oxo-2-methylpropanoate <=> Pyruvate + L-3-Amino-isobutyrate (EC 2.6.1.18)
  D-Serine => NH3 + Pyruvate (EC 4.3.1.18)
  L-Alanine <=> D-Alanine (EC 5.1.1.1)

Scenario: D Alanine to L Alanine
  L-Serine => NH3 + Pyruvate (EC 4.2.1.13, 4.3.1.17, 4.3.1.19)
  Pyruvate + L-Valine <=> L-Alanine + 3-Methyl-2-oxobutanoate (EC 2.6.1.66)
  L-Alanine + Glyoxalate <=> Pyruvate + Glycine (EC 2.6.1.44)
  H2O + NAD + L-Alanine <=> NADH + NH3 + Pyruvate + H+ (EC 1.4.1.1)
  L-Alanine + 3-Oxopropanoate <=> Pyruvate + beta-Alanine (EC 2.6.1.18)
  L-Alanine + 3-Oxo-2-methylpropanoate <=> Pyruvate + L-3-Amino-isobutyrate (EC 2.6.1.18)
  D-Serine => NH3 + Pyruvate (EC 4.3.1.18)
  L-Alanine <=> D-Alanine (EC 5.1.1.1)

Scenario: Pyruvate to D Alanine
  L-Serine => NH3 + Pyruvate (EC 4.2.1.13, 4.3.1.17, 4.3.1.19)
  Pyruvate + L-Valine <=> L-Alanine + 3-Methyl-2-oxobutanoate (EC 2.6.1.66)
  L-Alanine + Glyoxalate <=> Pyruvate + Glycine (EC 2.6.1.44)
  L-Alanine + 3-Oxopropanoate <=> Pyruvate + beta-Alanine (EC 2.6.1.18)
  2-Oxoglutarate + D-Alanine <=> Pyruvate + D-Glutamate (EC 2.6.1.21)
  L-Alanine + 3-Oxo-2-methylpropanoate <=> Pyruvate + L-3-Amino-isobutyrate (EC 2.6.1.18)
  D-Serine => NH3 + Pyruvate (EC 4.3.1.18)
  L-Alanine <=> D-Alanine (EC 5.1.1.1)

Scenario: Pyruvate to L Alanine
  L-Serine => NH3 + Pyruvate (EC 4.2.1.13, 4.3.1.17, 4.3.1.19)
  Pyruvate + L-Valine <=> L-Alanine + 3-Methyl-2-oxobutanoate (EC 2.6.1.66)
  L-Alanine + Glyoxalate <=> Pyruvate + Glycine (EC 2.6.1.44)
  2-Oxoglutarate + D-Alanine <=> Pyruvate + D-Glutamate (EC 2.6.1.21)
  H2O + NAD + L-Alanine <=> NADH + NH3 + Pyruvate + H+ (EC 1.4.1.1)
  L-Alanine + 3-Oxopropanoate <=> Pyruvate + beta-Alanine (EC 2.6.1.18)
  L-Alanine + 3-Oxo-2-methylpropanoate <=> Pyruvate + L-3-Amino-isobutyrate (EC 2.6.1.18)
  D-Serine => NH3 + Pyruvate (EC 4.3.1.18)